LINC00954 (Homo sapiens): relations recorded in Comparative Toxicogenomics Database

LINC00954 is affected by gold molecular entity [PMID 34973136]; titanium dioxide [PMID 34973136].